Organism: Homo sapiens
Source: CSPA celltype, cell type

Members (224):
- ABCA7, ABCC1, ABCC5, ACP2, ACVR1, ADAM10, ADAM17, ADAM22, ADAM8, ADCY3, ADCY9, ADGRE5, ADGRF1, ADGRG1, ANO6, APLP1, APLP2, ATG9A, ATP1B3, BIRC6, BMPR2, BSG, BST2, BTN2A1, C1orf159, CACNA2D1, CACNA2D2, CCDC126, CCR7, CD151, CD160, CD200, CD226, CD244, CD274, CD276, CD37, CD38, CD4, CD44, CD46, CD47, CD48, CD55, CD58, CD59, CD63, CD70, CD74, CD82
- CD83, CD86, CDH17, CDH19, CHST12, CLDND1, CLEC2D, CLU, CNNM3, CNNM4, CRLF2, CSF1, CTNS, CXCL16, DAG1, DCBLD1, DNASE1L1, DPP4, ECE1, ELFN1, ELOVL4, EMB, EMC1, EMP3, ENTREP3, F5, FAM234A, FAS, FGFR1, GAPDH, GGT1, GLG1, GOLM1, GPC1, GPR155, HFE, HHLA2, HLA-DPA1, HLA-DPB1, HLA-DQA1, HLA-DQB1, HLA-DQB2, HLA-DRA, HLA-E, HSPA8, HYOU1, ICAM1, ICAM2, IFNAR1, IFNAR2
- IFNGR1, IGF1R, IGF2R, IGHM, IGSF8, IL10RA, IL17RA, IL18R1, IL1R2, IL1RAP, IL27RA, IL2RA, IL2RB, IL2RG, IL4R, IL6ST, ITFG1, ITGA3, ITGA4, ITGA5, ITGAV, ITGB1, ITGB7, JAM2, LAIR1, LAMA1, LAMP1, LAMP2, LIFR, LILRA1, LILRB1, LMAN2, LNPEP, LRRC8A, LY75, M6PR, MET, MFAP4, MICA, MICB, MPZL1, MR1, NCAM2, NECTIN1, NEO1, NOP56, NOTCH1, NPTN, NTRK1, NUP210
- P2RX4, PACC1, PCDH15, PDCD1LG2, PIEZO1, PKM, PLAUR, PLD3, PLXNA1, PLXNB2, PRF1, PRNP, PTPRC, PTPRJ, PVR, RELL1, RNF149, ROR2, RPL32, RPL35A, S1PR2, S1PR4, SCARB1, SCARB2, SELL, SELPLG, SEMA4B, SEMA4C, SEMA4D, SLAMF1, SLC11A2, SLC12A2, SLC12A6, SLC19A1, SLC19A2, SLC1A4, SLC1A5, SLC22A4, SLC22A5, SLC26A6, SLC29A1, SLC29A2, SLC2A1, SLC38A1, SLC39A10, SLC39A14, SLC39A6, SLC3A2, SLC44A2, SLC46A1
- SLC4A7, SLC6A9, SLC7A1, SLC9A1, SLC9A7, SLIT3, SORT1, SSR2, STT3B, SUSD2, SYPL1, TENM3, TFRC, THSD1, TIMP1, TM9SF3, TMEM248, TMEM30A, TNFRSF11A, TNFRSF8, TRHR, TSPAN3, TYRO3, VTN

Category: L540